OR51G2 (olfactory receptor, family 51, subfamily G, member 2)
Signalling relations curated in SPIKE. Organism: Homo sapiens.

- Member of: Olfactory receptors-F51 (family)